ADGRB2 (Homo sapiens): relations recorded in Comparative Toxicogenomics Database
Pathway Commons computed the links between genes from records about chemicals. Many just mean that two genes share a chemical or a treatment in the cited papers.

ADGRB2 has its state changed by ABCB1 [PMID 25728017, 28903495]; ALAD [PMID 16341691, 19515364, 20510440, 28903495, 30025905, 30081045]; ALDH2 [PMID 28212632, 28903495]; BACH1 [PMID 28903495, 36096218]; GCLM [PMID 25728017, 28903495]; GSTT1 [PMID 25728017, 28903495]; HECTD4 [PMID 28212632, 28903495]; MT2A [PMID 22005883, 28903495]; MYL2 [PMID 28212632, 28903495]; SLC11A2 [PMID 25483413, 28903495]; SLC4A7 [PMID 17687451, 28903495]; STIM1 [PMID 24953315, 28903495]; TRPC1 [PMID 24953315, 28903495]; VDR [PMID 19515364, 20692022, 23433214, 28903495].
ADGRB2 is affected by (+)-catechin [PMID 24763279]; 2,3,7,8-tetrachlorodibenzodioxine [PMID 27913140]; CGP 52608 [PMID 28238834]; N-methyl-4-phenylpyridinium [PMID 24810058]; acrylamide [PMID 32763439]; aflatoxin B1 [PMID 22100608, 30157460]; benzo[a]pyrene [PMID 27901495, 32234424]; benzo[e]pyrene [PMID 30157460]; birabresib [PMID 35486664]; bisphenol A [PMID 30816183, 31601247, 32156529, 34947998, 36232920]; calcitriol [PMID 21592394]; clothianidin [PMID 31626844]; dioxygen [PMID 26516004]; entinostat [PMID 27188386]; fulvestrant [PMID 31601247]; gallic acid [PMID 34408198]; lead(0) [PMID 28903495]; methapyrilene [PMID 30157460]; paracetamol [PMID 29067470]; prothioconazole [PMID 35048155]; raloxifene hydrochloride [PMID 14699072]; sodium arsenite [PMID 34032870]; sunitinib [PMID 31533062]; testosterone [PMID 21592394]; valproic acid [PMID 19101580, 23179753, 25979313, 27188386, 29154799].
ADGRB2 is in a complex with RORA.